lei gong teng
Homo sapiens, Comparative Toxicogenomics Database, MeSH C041579

Lei gong teng results in increased expression of mRNA:
- ACSS3, ATAD2B, CDK19, CDON, FAXDC2, GLCCI1, H2BC26, ICE2, MAPK14, NBR1, NIN, OSTM1, PAPOLG, RASGEF1B, RBM48, RGCC, SESN3, SNAP29, SNRPD3, ST7, TCP11L2, THAP2, THOC1, TLR3, ZIK1, ZNF567 (PMID 35701726)

Lei gong teng results in decreased expression of mRNA:
- IFITM3, LGALS1, MT1A, MT1B, MT1L, MT1X, MT2A, PLEC, SPRY4 (PMID 35701726)

Lei gong teng affects the expression of mRNA:
- MT1G, MT1H (PMID 35701726)

Lei gong teng binds to protein:
- LAMA1 (PMID 35701726)

Effects on cell and tissue processes:
- lei gong teng affects cell adhesion, in Brain (PMID 35701726)
- LAMA1 affects the reaction [lei gong teng affects cell migration], in Brain (PMID 35701726)
- lei gong teng affects cell migration, in Brain (PMID 35701726)
- lei gong teng results in decreased positive regulation of neural precursor cell proliferation, in Brain (PMID 35701726)
